Cell death pathways after irradiation
Cellular Pathways in Response to Ionizing Radiation and Their Targetability for Tumor Radiosensitization. Patrick Maier, et al. Int J Mol Sci. 2016 Jan;17(1):102. PMC4730344, Figure 2

Cell death pathways after irradiation. Apoptosis is mostly induced by irradiation (symbolized by the sinuous arrows and the trefoil) in hematopoietic cells, or in cells of the mucosa in the gastro-intestinal tract, or in p53 wildtype tumor cells. DSB-dependent activation of p53 results in increased expression pro-apoptotic genes, inducing the intrinsic apoptotic pathway (see the text for details). Additionally, apoptosis might be induced by irradiation due to reactive oxygen species (ROS) production, or by activation of the second messenger ceramide, or the extrinsic apoptotic pathway. In contrast, the cell fate in most normal tissues is senescence induced by the p53/p21 and the p16/RB1 pathways, which result in cell-cycle arrest in the G1 phase and subsequent senescence (see the text for details). In p53-deficient cells, the blockage of CDK2-cyclinA/E by p21 is not functional; thus, centrosome hyper-amplification might occur, which is the prerequisite for mitotic catastrophe. This kind of cell death is caused by irradiation in most solid tumor entities. Arrows symbolize activation, the arrow with dotted line indicates a postulated effect; bar-headed lines symbolize inhibition. Targets for radiosensitization are in red, for radioprotection in green. See text for details.

Possible Homo sapiens genes, matched automatically to the figure's text: FADD, BAX, ID1, APAF1, BCL2, CDK2, CDK6, CDK4, RB1
